Regulon: Zur regulon
Organism: Kytococcus sedentarius DSM 20547
Source: RegPrecise 3
Regulator type: Transcription factor
Regulation mode: repressor
Size: 4 genes in 1 operons
Method: comparative genomics reconstruction; positions are relative to the first gene's start codon
Biological process: Zinc homeostasis
Effector: Zinc ion, (Zn2+)
Regulator family: FUR
Regulator locus tag: Ksed_11800
Regulog: Zur - Micrococcineae

Regulated operons:
- znuA-znuC-znuB-zur. Site: ACCTGAGAATCATTGTCATGC at -17 (score 4.2). Genes: znuA (Ksed_11830): Zinc ABC transporter, periplasmic-binding protein ZnuA; znuC (Ksed_11820): Zinc ABC transporter, ATP-binding protein ZnuC; znuB (Ksed_11810): Zinc ABC transporter, inner membrane permease protein ZnuB; zur (Ksed_11800): Zinc homeostasis transcriptional regulator Zur, Fur family.
